Pathway figure: Figure 6. CYB5R3 serves as a redox gatekeeper linking Ca2+ influx, phosphatase activity, and NO signaling in the endothelium. Left:
Paper: Endothelial CYB5R3 couples store-operated calcium entry to TRPV2 activation and vascular fitness. Mate Katona, et al. bioRxiv. 2025 Oct 08;NA(NA). PMC12632602, F6
Candidate Homo sapiens genes, from OCR of the figure and alias matching: TRPV2, PTPN1, CYB5R3, JAK1

Caption: Under normal conditions, CYB5R3 maintains endothelial redox balance by preserving the catalytic activity of the tyrosine phosphatase PTPN1. Active PTPN1 suppresses TRPV2 activity and limits Ca2+ entry through both store-operated (SOCE) and TRPV2-mediated pathways, thereby preserving normal nitric oxide (NO) signaling and vascular tone. Right: In CYB5R3-deficient endothelial cells, increased NO-derived oxidants (e.g., S-nitrosothiols, peroxynitrite) inactivate PTPN1, resulting in uncontrolled TRPV2 phosphorylation and increased Ca2+ influx. This redox-dependent dysregulation enhances endothelial Ca2+ and NO signaling, resulting in vasodilation and improved exercise performance in vivo. The schematic illustrates the proposed CYB5R3–PTPN1–TRPV2 axis as a redox-sensitive regulator of Ca2+ homeostasis and vascular function, with its imbalance potentially contributing to endothelial dysfunction during aging or in cardiovascular disease
